Relations of Homo sapiens PRR34 in Comparative Toxicogenomics Database, through Pathway Commons

PRR34 is affected by S-(1,2-dichlorovinyl)-L-cysteine [PMID 35811015]; benzo[a]pyrene [PMID 27901495]; fonofos [PMID 22847954]; lipopolysaccharide [PMID 35811015]; parathion [PMID 22847954]; tebuconazole [PMID 30458266]; terbufos [PMID 22847954].